Thiophene-2-carboxylate: biotransformation pathway (enviPath, community package)

Thiophene-based compounds are relatively abundant in the environment. They can comprise 1-3% of crude petroleum, and they also have specialty uses as building blocks in pharmaceuticals and organic chemistry (Roncali (1992) Chem Rev 92: 711-738). Many different thiophene compounds are naturally produced in plant roots, especially in plants of the Tagetes genus ([http://www.ncbi.nlm.nih.gov/pubmed/12228405|Jacobs et al., 1995]). These compounds include alpha-terthienyl, which appears to be an effective pesticide against a wide variety of organisms (Nivsarkar, Cherian, and Padh (2001) Current Science 81: 667-672). The enzymes involved in microbial degradation of thiophene-2-carboxylate (T2C) are not fully characterized. However, the pathway shown on the left below has been documented for multiple bacterial species, and Aquamicrobium defluvii NKK has been found to use it under both aerobic and anaerobic conditions ([http://www.ncbi.nlm.nih.gov/pubmed/9531630|Bambauer et al., 1998]; [http://www.ncbi.nlm.nih.gov/pubmed/16742794|Cripps, 1973]). In this pathway, T2C is ligated to CoA, oxidized, and then undergoes ring opening with the subsequent loss of sulfide. Hydrolysis releases the intermediary metabolite, 2-oxoglutarate, from the CoA. T2C-CoA thioesterase activity, which regenerates T2C from T2C-CoA, has also been detected ([http://www.ncbi.nlm.nih.gov/pubmed/9531630|Bambauer et al., 1998]). A separate T2C degradation pathway (shown on the right) that does not support growth was described in a photosynthetic bacterium named strain H45-2 (Tanaka, H. et al. (1982) Agric. Biol. Chem. 46:1429-1438). Cells grown photosynthetically and anaerobically on benzoate or succinate transformed T2C to tetrahydrothiophene-2-carboxylate (major product of benzoate-grown cells) and 3-hydroxytetrahydrothiophene-2-carboxylate (major product of succinate-grown cells).

Transformation steps:
1. Thiophene-2-carboxylate (C1=CSC(=C1)C(=O)[O-]) => 3-Hydroxytetrahydrothiophene-2-carboxylate (C1CSC(C1O)C(=O)[O-])
2. Thiophene-2-carboxylate (C1=CSC(=C1)C(=O)[O-]) => Tetrahydrothiophene-2-carboxylate (C1CC(C(=O)[O-])SC1)
3. Thiophene-2-carboxylate (C1=CSC(=C1)C(=O)[O-]) => Thiophene-2-carboxyl-CoA (CC(C)(COP(=O)(O)OP(=O)(O)OC[C@@H]1[C@H]([C@H]([C@H](N2C=NC3=C2N=CN=C3N)O1)O)OP(=O)(O)O)[C@H](C(=O)NCCC(=O)NCCSC(=O)C4=CC=CS4)O)
4. Thiophene-2-carboxyl-CoA (CC(C)(COP(=O)(O)OP(=O)(O)OC[C@@H]1[C@H]([C@H]([C@H](N2C=NC3=C2N=CN=C3N)O1)O)OP(=O)(O)O)[C@H](C(=O)NCCC(=O)NCCSC(=O)C4=CC=CS4)O) => 5-Oxo-4,5-dihydrothiophene-2-carboxyl-CoA (CC(C)(COP(=O)(O)OP(=O)(O)OCC1C(C(C(N2C=NC3=C2N=CN=C3N)O1)O)OP(=O)(O)O)C(C(=O)NCCC(=O)NCCSC(=O)C4=CCC(=O)S4)O)
5. 5-Oxo-4,5-dihydrothiophene-2-carboxyl-CoA (CC(C)(COP(=O)(O)OP(=O)(O)OCC1C(C(C(N2C=NC3=C2N=CN=C3N)O1)O)OP(=O)(O)O)C(C(=O)NCCC(=O)NCCSC(=O)C4=CCC(=O)S4)O) => (2Z)-5-Carboxy-2-sulfanylpent-2-enoyl-CoA (CC(C)(COP(=O)(O)OP(=O)(O)OCC1C(C(C(N2C=NC3=C2N=CN=C3N)O1)O)OP(=O)(O)O)C(C(=O)NCCC(=O)NCCSC(=O)/C(=C/CC(=O)[O-])/S)O)
6. (2Z)-5-Carboxy-2-sulfanylpent-2-enoyl-CoA (CC(C)(COP(=O)(O)OP(=O)(O)OCC1C(C(C(N2C=NC3=C2N=CN=C3N)O1)O)OP(=O)(O)O)C(C(=O)NCCC(=O)NCCSC(=O)/C(=C/CC(=O)[O-])/S)O) => 2-Oxoglutaryl-CoA (CC(C)(COP(=O)(O)OP(=O)(O)OCC1C(C(C(N2C=NC3=C2N=CN=C3N)O1)O)OP(=O)(O)O)C(C(=O)NCCC(=O)NCCSC(=O)C(=O)CCC(=O)[O-])O)
7. 2-Oxoglutaryl-CoA (CC(C)(COP(=O)(O)OP(=O)(O)OCC1C(C(C(N2C=NC3=C2N=CN=C3N)O1)O)OP(=O)(O)O)C(C(=O)NCCC(=O)NCCSC(=O)C(=O)CCC(=O)[O-])O) => 2-Oxoglutarate (C(CC(=O)[O-])C(=O)C(=O)[O-])